Relations of Homo sapiens LINC00958 in Comparative Toxicogenomics Database, through Pathway Commons

LINC00958 is affected by aflatoxin B1 [PMID 30157460]; gold molecular entity [PMID 34973136].